Acetyl-CoA + 3 Malonyl-CoA + Acyl-carrier protein <=> Orsellinate-[acp] + 4 CoA + 3 CO2 + H2O
KEGG reaction R11412

## Equation
Acetyl-CoA + 3 Malonyl-CoA + Acyl-carrier protein <=> Orsellinate-[acp] + 4 CoA + 3 CO2 + H2O

## Compounds
  H2O (C00001, H2O)
  CoA (C00010, C21H36N7O16P3S)
  CO2 (C00011, CO2)
  Acetyl-CoA (C00024, C23H38N7O17P3S)
  Malonyl-CoA (C00083, C24H38N7O19P3S)
  Acyl-carrier protein (C00229, HSR)
  Orsellinate-[acp] (C21343, C8H7O3SR)

## Pathways
  Biosynthesis of enediyne antibiotics (map01059)
  Metabolic pathways (map01100)
  Biosynthesis of secondary metabolites (map01110)

## Modules
  Calicheamicin biosynthesis, calicheamicinone => calicheamicin (M00833)
  Calicheamicin orsellinate moiety biosynthesis, malonyl-CoA => orsellinate-ACP => 5-iodo-2,3-dimethoxyorsellinate-ACP (M00834)

## Enzymes
  (EC 2.3.1.-)

## Orthologs
  orsellinic acid synthase (calO5, K21254)
